Operon: ygiV
Species: Escherichia coli K-12 MG1655
Database: RegulonDB 14.5
Location: 3168749-3169231, reverse strand
Promoter sequences: the transcription start is the capital letter

Genes in order:
1. ygiV (b3023): DNA-binding transcriptional repressor YgiV

Transcription units:
- ygiV; repressed by GlaR. Weak evidence.
